Pathway: trehalose biosynthesis
Organism: Mycobacterium bovis (strain BCG / Pasteur 1173P2)

Class: Glycan biosynthesis

Member: Trehalose-6-phosphate synthase, gene otsA (BCG_3554), UniProt A1KPH5, EC 2.4.1.15, 2.4.1.347
  ADP-alpha-D-glucose + D-glucose 6-phosphate = alpha,alpha-trehalose 6-phosphate + ADP + H(+) [RHEA:53880]
  CDP-alpha-D-glucose + D-glucose 6-phosphate = alpha,alpha-trehalose 6-phosphate + CDP + H(+) [RHEA:53884]
  GDP-alpha-D-glucose + D-glucose 6-phosphate = alpha,alpha-trehalose 6-phosphate + GDP + H(+) [RHEA:14605]
  TDP-alpha-D-glucose + D-glucose 6-phosphate = 5-methyl-UDP + alpha,alpha-trehalose 6-phosphate + H(+) [RHEA:53888]
  D-glucose 6-phosphate + UDP-alpha-D-glucose = alpha,alpha-trehalose 6-phosphate + UDP + H(+) [RHEA:18889]
  Evidence for the pathway: by similarity
Member: Trehalose-phosphate phosphatase, gene otsB (BCG_3444), UniProt A1KP65, EC 3.1.3.12
  alpha,alpha-trehalose 6-phosphate + H2O = alpha,alpha-trehalose + phosphate [RHEA:23420]
  Cofactors: Mg(2+)
